KLHL20 (kelch-like 20 (Drosophila))
Signalling relations curated in SPIKE. Organism: Homo sapiens.

- Upstream: MIR141 inhibits (-) KLHL20. Luciferase activity assay [Hyun 2009, PMID 20005803]
- Upstream: MIR200A inhibits (-) KLHL20. Luciferase activity assay [Hyun 2009, PMID 20005803]
- Upstream: MIR200B inhibits (-) KLHL20. Luciferase activity assay [Hyun 2009, PMID 20005803]
- Upstream: MIR429 inhibits (-) KLHL20. Luciferase activity assay [Hyun 2009, PMID 20005803]
- Interacts with: RIF1 (Y2H) [PMID 17145710]; LRIF1 (Y2H) [PMID 16169070]; GBP2 (IP) [PMID 16169070]; CRMP1 (IP) [PMID 16169070]; ERG28 (IP) [PMID 16169070]; PIN1 (IP) [PMID 16169070, 16713569]; CEP126 (Y2H) [PMID 16169070, 17145710]; LUC7L2 (IP) [PMID 16169070]; GBP7 (Y2H) [PMID 16169070]